Overview of the metabolism of hepatic methylamine
Hepatic metabolic effects of Curcuma longa extract supplement in high-fructose and saturated fat fed rats. Fabrice Tranchida, et al. Sci Rep. 2017;7:5880. PMC5517472, F3

Overview of the metabolism of hepatic methylamine. (1) Choline oxidation pathway, the up regulation of gene expression and/or enzyme activity involved in this pathway. (2) Osmotic stress pathway by which curcuminoids might downregulate the BHMT enzyme activity in liver leading to high level of betaine. Choline transporter (A); choline dehydrogenase (CHDH); betaine aldehyde dehydrogenase (BADH); betaine homocysteine methyltransferase (BHMT); cystathionine β-synthase (CBS); choline kinase (CK); 1,2 diacylglycerol choline phosphotransferase (DGCPT); dimethylglycine (DMG); ethanolamine kinase (EK); methionine adenosyltransferase (MAT); methionine synthase (MS); phosphocholine cytidylyltransferase (PCT); phosphoethanolamine N-methyltransferase (PEMT); S-adenosylhomocysteine hydrolase (SAHH); tetrahydrofolate (THF).

Possible Homo sapiens genes, matched automatically to the figure's text: BHMT, HLA-DRB1, PEMT, TG, CBS
